Stemmadenine (cpd08502) in ModelSEED biochemistry

formula C21H26N2O3, charge 0, mass 355.0; SMILES C/C=C1/CN2CCc3c([nH]c4ccccc34)[C@@](CO)(C(=O)OC)[C@H]1CC2; InChIKey MBXJCHZRHROMQA-OSZHWHEXSA-N

Synonyms: (5E,6S,7S)-5-ethylidene-7-(hydroxymethyl)-7-(methoxycarbonyl)-1,2,3,4,5,6,7,8-octahydro-3,6-ethanoazonino[5,4-b]indol-3-ium; 15alpha-stemmadenine

KEGG C11691; MetaCyc CPD-21546; ChEBI 142674

Formed in:
- 3 H+ + 4,21-Dehydrogeissoschizine <=> Stemmadenine (rxn04083)
Consumed in:
- H+ + Stemmadenine <=> H2O + Tabersonine (rxn04084)
- Stemmadenine <=> H2O + Catharanthine (rxn04085)
- NADP + Stemmadenine <=> NADPH + H+ + 15alpha-stemmadenine intermediate II (rxn54497)
- Acetyl-CoA + H+ + Stemmadenine <=> CoA + O-acetyl-15alpha-stemmadenine (rxn54498)